Cephalothin sodium
KEGG compound C08100
Also called: Cefalotin sodium

[Properties]
* Formula: C16H15N2O6S2. Na
* Exact mass: 418.0269
* Mol weight: 418.42

[Comment]
* Same as: D00907

[Cross-references]
* CAS: 58-71-9
* PubChem: 10300
* ChEBI: 3542
* J-GLOBAL: J66.407C
